Pyroptosis in inflammation and cancer
Role of pyroptosis in inflammation and cancer. Xiang Wei, et al. Cell Mol Immunol. 2022 Aug 15 ;19(9):971-992. PMC9376585, F5

Virus infection triggers or avoids pyroptosis. CARD8 can recognize active HIV protease that cleaves its N-terminus to activate caspase-1 and GSDMD and can trigger pyroptosis to eliminate cells infected with HIV. Additionally, the SARS-CoV-2 spike protein interacts with ACE2, causing the formation of syncytia that activate caspase-9/3/7 to lead to the cleavage of GSDME. N proteins can function in the ComC pathway, which collaborates with MAC to directly activate the NLRP3 inflammasome. The P2RX7 receptor is mediated by ATP when SARS-CoV-2 enters the airway, leading to NLRP3 activation. RAAS induces angiotensin II to combine with AT1 to trigger the NLRP3 inflammasome in cells infected with SARS-CoV-2. Finally, H7N9 viruses inject ssRNA into the cells to trigger gasdermin E-dependent pyroptosis

Possible Homo sapiens genes, matched automatically to the figure's text: CARD8, GSDMD, IL18, P2RX7, NLRP3, GSDME, ACE, IL10
Possible Mus musculus genes, matched automatically to the figure's text: Gsdmd, Il18, P2rx7, Nlrp3, Gsdme, Ace, Il10
